# probable transcriptional regulator (PA1182)

Organism: Pseudomonas aeruginosa PAO1
Location: Cytoplasmic
General function: regulation of transcription, DNA-templated
Specific function: DNA binding, sequence-specific DNA binding transcription factor activity, sequence-specific DNA binding